SCD
Organism: Homo sapiens

Complexes listed under this subunit:
- HT_DM_Cluster458: SCD, MSANTD1, SCD5 [Compleat; PMID 22036573]